Curated chemical-gene interactions, Comparative Toxicogenomics Database
Organism: Rattus norvegicus

The compound results in increased secretion of protein:
- Calca (PMID 30636360)

Interactions in context:
- 2-(1,3-dimethyl-2,6-dioxo-1,2,3,6-tetrahydro-7H-purin-7-yl)-N-(4-isopropylphenyl)acetamide inhibits the reaction [the compound results in increased secretion of CALCA protein] (PMID 30636360)
- Calcium deficiency inhibits the reaction [the compound results in increased secretion of CALCA protein] (PMID 30636360)
- [Capsaicin results in decreased susceptibility to the compound] which results in decreased secretion of CALCA protein (PMID 30636360)
- the compound inhibits the reaction [allyl isothiocyanate results in increased secretion of CALCA protein] (PMID 30636360)

Effects on cell and tissue processes:
- 2-(1,3-dimethyl-2,6-dioxo-1,2,3,6-tetrahydro-7H-purin-7-yl)-N-(4-isopropylphenyl)acetamide inhibits the reaction [the compound results in increased positive regulation of monoatomic ion transmembrane transport], in Ganglia, Spinal, Neurons, Cells, Cultured (PMID 30636360)
- the compound inhibits the reaction [allyl isothiocyanate results in increased positive regulation of monoatomic ion transmembrane transport], in Ganglia, Spinal, Neurons, Cells, Cultured (PMID 30636360)
- the compound results in increased positive regulation of monoatomic ion transmembrane transport, in Ganglia, Spinal, Neurons, Cells, Cultured (PMID 30636360)
- 2-(1,3-dimethyl-2,6-dioxo-1,2,3,6-tetrahydro-7H-purin-7-yl)-N-(4-isopropylphenyl)acetamide inhibits the reaction [the compound results in increased positive regulation of release of sequestered calcium ion into cytosol], in Ganglia, Spinal, Neurons, Cells, Cultured (PMID 30636360)
- the compound results in increased positive regulation of release of sequestered calcium ion into cytosol, in Ganglia, Spinal, Neurons, Cells, Cultured (PMID 30636360)
- 2-(1,3-dimethyl-2,6-dioxo-1,2,3,6-tetrahydro-7H-purin-7-yl)-N-(4-isopropylphenyl)acetamide inhibits the reaction [the compound results in increased urinary bladder smooth muscle contraction], in Urinary Bladder (PMID 30636360)
- [3-((3,5-bis(trifluoromethyl)phenyl)methyloxy)-2-phenylpiperidine co-treated with SR 48968] inhibits the reaction [the compound results in increased urinary bladder smooth muscle contraction], in Urinary Bladder (PMID 30636360)
- [Capsaicin results in decreased susceptibility to the compound] which results in decreased urinary bladder smooth muscle contraction, in Urinary Bladder (PMID 30636360)
- the compound inhibits the reaction [allyl isothiocyanate results in increased urinary bladder smooth muscle contraction], in Urinary Bladder (PMID 30636360)
- the compound inhibits the reaction [the compound results in increased urinary bladder smooth muscle contraction], in Urinary Bladder (PMID 30636360)
- the compound results in increased urinary bladder smooth muscle contraction, in Urinary Bladder (PMID 30636360)

Compound: safranal (MeSH C087963)
